MNXR167716: reaction in the MetaNetX namespace

Reaction: a 2,3-diacyl-sn-glycerol (MNXM145587) + an acyl-CoA (MNXM729257) = CoA (MNXM727276) + a triacyl-sn-glycerol (MNXM732993)
Not balanced or not checked.
Compounds:
- a 2,3-diacyl-sn-glycerol (MNXM145587; chebi:75524), C5H6O5*2, charge 0, SMILES [*]C(=O)OC[C@@H](CO)OC([*])=O
- an acyl-CoA (MNXM729257; chebi:58342), C22H31N7O17P3S*, charge -4, SMILES [*]C(=O)SCCNC(=O)CCNC(=O)[C@H](O)C(C)(C)COP(=O)([O-])OP(=O)([O-])OC[C@H]1O[C@@H](N2C=NC3=C2N=CN=C3N)[C@H](O)[C@@H]1OP(=O)([O-])[O-]
- CoA (MNXM727276; chebi:57287), C21H32N7O16P3S, charge -4, SMILES CC(C)(COP(=O)([O-])OP(=O)([O-])OC[C@H]1O[C@@H](N2C=NC3=C2N=CN=C3N)[C@H](O)[C@@H]1OP(=O)([O-])[O-])[C@@H](O)C(=O)NCCC(=O)NCCS
- a triacyl-sn-glycerol (MNXM732993; chebi:64615), C6H5O6*3, charge 0, SMILES [*]C(=O)OCC(COC([*])=O)OC([*])=O

The same reaction in each source database:
- Rhea 39839: a 2,3-diacyl-sn-glycerol + an acyl-CoA = a triacyl-sn-glycerol + CoA
